EC 2.7.11.12: cGMP-dependent protein kinase (BRENDA) (part 1 of 6)

Adams, M.D.; Celniker, S.E.; Holt, R.A.; Evans, C.A.; Gocayne, J.D.; et al. The genome sequence of Drosophila melanogaster (2000), Science, 287, 2185-2195.
Organisms: Drosophila melanogaster
Protein: Pkg21D (Q03042)
Cofactors: cAMP; cGMP (dependent on)
Names used: cGMP-dependent protein kinase, isozyme 1

Kumar, R.; Joyner, R.W.; Komalavilas, P.; Lincoln, T.M. Analysis of expression of cGMP-dependent protein kinase in rabbit heart cells (1999), J. Pharmacol. Exp. Ther., 291, 967-975.
Organisms: Oryctolagus cuniculus
Protein: PRKG1 (O77676)
Cofactors: cGMP (dependent on)
Source tissue: heart (expressed at a much higher level in newborn than in adult)
Cloning: expression in COS cells
Names used: cGMP-dependent protein kinase 1, alpha isozyme

Hashimoto, E.; Takio, K.; Krebs, E.G. Amino acid sequence at the ATP-binding site of cGMP-dependent protein kinase (1982), J. Biol. Chem., 257, 727-733.
Organisms: Bos taurus
Protein: PRKG1 (P00516)
Natural substrates and products: amino acid sequence at the ATP-binding site of cGMP-dependent protein kinase
Cofactors: cGMP (dependent on)
Names used: cGMP-dependent protein kinase 1, alpha isozyme

Heil, W.G.; Landgraf, W.; Hofmann, F. A catalytically active fragment of cGMP-dependent protein kinase. Occupation of its cGMP-binding sites does not affect its phosphotransferase activity (1987), Eur. J. Biochem., 168, 117-121.
Organisms: Bos taurus
Protein: PRKG1 (P00516)
Substrates and products: ATP + protein -> ADP + phosphoprotein (autophosphorylation)
Cofactors: cGMP (dependent on)
Activators (+): aminoterminal dimerization site of cGMP-dependent protein kinase and the autophosphorylation site, present in this part, control not only the activation of the enzyme but also the cooperative binding characteristics of the intact enzyme
Post-translational modification: phosphoprotein (autophosphorylation)
Names used: cGMP-dependent protein kinase 1, alpha isozyme

Takio, K.; Smith, S.B.; Walsh, K.A.; Krebs, E.G.; Titani, K. Amino acid sequence around a "hinge" region and its "autophosphorylation" site in bovine Lung cGMP-dependent protein kinase (1983), J. Biol. Chem., 258, 5531-5536.
Organisms: Bos taurus
Protein: PRKG1 (P00516)
Cofactors: cGMP (dependent on)
Source tissue: lung
Post-translational modification: phosphoprotein (autophosphorylation)
Names used: cGMP-dependent protein kinase 1, alpha isozyme

Takio, K.; Wade, R.D.; Smith, S.B.; Krebs, E.G.; Walsh, K.A.; Titani, K. Guanosine cyclic 3',5'-phosphate dependent protein kinase, a chimeric protein homologous with two separate protein families (1984), Biochemistry, 23, 4207-4218.
Organisms: Bos taurus
Protein: PRKG1 (P00516)
Cofactors: cGMP (dependent on)
Source tissue: lung
Subunits: x * 76331
Molecular weight: 76331 Da (x * 76331)
Names used: cGMP-dependent protein kinase 1, alpha isozyme; guanosine cyclic 3',5'-phosphate dependent protein kinase

Wernet, W.; Flockerzi, V.; Hofmann, F. The cDNA of the two isoforms of bovine cGMP-dependent protein kinase (1989), FEBS Lett., 251, 191-196.
Organisms: Bos taurus
Protein: PRKG1 (P00516)
Cofactors: cGMP (dependent on)
Source tissue: trachea (trachea smooth muscle)
Cloning: cDNA of the two isoforms of bovine cGMP-dependent protein kinase
Names used: cGMP-dependent protein kinase 1, alpha isozyme; cGMP-dependent protein kinase 1, beta isozyme

Orstavik, S.; Natarajan, V.; Tasken, K.; Jahnsen, T.; Sandberg, M. Characterization of the human gene encoding the type I alpha and type I beta cGMP-dependent protein kinase (PRKG1) (1997), Genomics, 42, 311-318.
Organisms: Homo sapiens
Protein: PRKG1 (Q13976)
Natural substrates and products: enzyme plays a crucial role in the relaxation of vascular smooth muscle by lowering the intracellular level of calcium
Cofactors: cGMP (dependent on)
Cloning: characterization of the human gene encoding the type I alpha and type I beta cGMP-dependent protein kinase
Names used: cGMP-dependent protein kinase 1, alpha isozyme; cGMP-dependent protein kinase 1, beta isozyme

Sandberg, M.; Natarajan, V.; Ronander, I.; Kalderon, D.; Walter, U.; Lohmann, S.M.; Jahnsen, T. Molecular cloning and predicted full-length amino acid sequence of the type I beta isozyme of cGMP-dependent protein kinase from human placenta. Tissue distribution and developmental changes in rat (1989), FEBS Lett., 255, 321-329.
Organisms: Homo sapiens
Protein: PRKG1 (Q13976)
Cofactors: cGMP (dependent on)
Source tissue: placenta
Subunits: x * 77803, calculation from nucleotide sequence
Molecular weight: 77803 Da (x * 77803, calculation from nucleotide sequence)
Names used: cGMP-dependent protein kinase 1, beta isozyme; type I beta isozyme of cGMP-dependent protein kinase

Ruth, P.; Pfeifer, A.; Kamm, S.; Klatt, P.; Dostmann, W.R.; Hofmann, F. Identification of the amino acid sequences responsible for high affinity activation of cGMP kinase Ialpha (1997), J. Biol. Chem., 272, 10522-10528.
Organisms: Bos taurus
Protein: PRKG1 (P00516)
Cofactors: cGMP dependent on
Names used: cGMP-dependent protein kinase 1, beta isozyme

Kalderon, D.; Rubin, G.M. cGMP-dependent protein kinase genes in Drosophila (1989), J. Biol. Chem., 264, 10738-10748.
Organisms: Drosophila melanogaster
Protein: for (P32023), Pkg21D (Q03042), for (Q03043)
Cofactors: cGMP (dependent on)
Names used: cGMP-dependent protein kinase, isozyme 1; cGMP-dependent protein kinase, isozyme 2 forms cD5/T2

Foster, J.L.; Higgins, G.C.; Jackson, F.R. Biochemical properties and cellular localization of the Drosophila DG1 cGMP-dependent protein kinase (1996), J. Biol. Chem., 271, 23322-23328.
Organisms: Drosophila melanogaster
Protein: Pkg21D (Q03042)
Cofactors: 8-bromo-cAMP (50% activation at 0.00062 mM); 8-bromo-cGMP (50% activation at 0.00004 mM); cAMP (50% activation at 0.0117 mM, activation is not cooperative); cGMP (cGMP, 0.010 mM, stimulated histone H2B phosphorylation by the DG1 protein kinase 20-fold); cGMP (50% activation at 0.00019 mM, cooperative activation); cIMP (50% activation at 0.0053 mM)
Metals and ions: Mg2+ (maximal activation at 40-50 mM)
Cloning: expressed in Sf9 cells
Names used: cGMP-dependent protein kinase, isozyme 1; DG1 protein kinase

Fujii, M.; Ogata, T.; Takahashi, E.; Yamada, K.; Nakabayashi, K.; Oishi, M.; Ayusawa, D. Expression of the human cGMP-dependent protein kinase II gene is lost upon introduction of SV40 T antigen or immortalization in human cells (1995), FEBS Lett., 375, 263-267.
Organisms: Homo sapiens
Protein: PRKG2 (Q13237)
Cofactors: cGMP (dependent on)
Source tissue: fibroblast (in normal diploid fibroblasts, the gene is constitutively expressed during cell-cycle and population doubling levels)
Names used: cGMP-dependent protein kinase 2

Orstavik, S.; Solberg, R.; Tasken, K.; Nordahl, M.; Altherr, M.R.; Hansson, V.; Jahnsen, T.; Sandberg, M. Molecular cloning, cDNA structure, and chromosomal localization of the human type II cGMP-dependent protein kinase (1996), Biochem. Biophys. Res. Commun., 220, 759-765.
Organisms: Homo sapiens
Protein: PRKG2 (Q13237)
Natural substrates and products: the enzyme is thought to be involved in the regulation of intestinal ion transport and fluid secretion
Cofactors: cGMP (dependent on)
Source tissue: small intestine
Names used: cGMP-dependent protein kinase 2

Witczak, O.; Orstavik, S.; Natarajan, V.; Frengen, E.; Jahnsen, T.; Sandberg, M. Characterization of the gene encoding the human type II cGMP-dependent protein kinase (1998), Biochem. Biophys. Res. Commun., 245, 113-119.
Organisms: Homo sapiens
Protein: PRKG2 (Q13237)
Natural substrates and products: plays a pivotal role in the regulation of intestinal fluid balance in man
Cofactors: cGMP (dependent on)
Names used: cGMP-dependent protein kinase 2

Tamura, N.; Itoh, H.; Ogawa, Y.; Nakagawa, O.; Harada, M.; Chun, T.H.; Suga, S.; Yoshimasa, T.; Nakao, K. cDNA cloning and gene expression of human type Ialpha cGMP-dependent protein kinase (1996), Hypertension, 27, 552-557.
Organisms: Homo sapiens
Protein: PRKG1 (Q13976)
Natural substrates and products: enzyme is involved in inhibition of platelet aggregation, relaxation of smooth muscle cells, and control of cardiocyte contractility. Pathophysiological implication of the type I cGK in cardiovascular diseases, including hypertension and atherosclerosis
Cofactors: cGMP (dependent on)
Names used: CGK; cGMP-dependent protein kinase 1, alpha isozyme

Uhler, M.D. Cloning and expression of a novel cyclic GMP-dependent protein kinase from mouse brain (1993), J. Biol. Chem., 268, 13586-13591.
Organisms: Mus musculus
Protein: Prkg2 (Q61410)
Cofactors: cGMP (dependent on)
Cloning: expression in Cos-1 cells
Names used: cGMP-dependent protein kinase 2

Jarchau, T.; Hausler, C.; Markert, T.; Pohler, D.; Vanderkerckhove, J.; De Jonge, H.R.; Lohmann, S.M.; Walter, U. Cloning, expression, and in situ localization of rat intestinal cGMP-dependent protein kinase II (1994), Proc. Natl. Acad. Sci. USA, 91, 9426-9430.
Organisms: Rattus norvegicus
Protein: Prkg2 (Q64595)
Cofactors: cGMP (dependent on)
Localisation: membrane
Source tissue: brain; intestine (intestinal mucosa); kidney
Names used: cGK II; cGMP-dependent protein kinase 2

Collins, S.P.; Uhler, M.D. Cyclic AMP- and cyclic GMP-dependent protein kinases differ in their regulation of cyclic AMP response element-dependent gene transcription (1999), J. Biol. Chem., 274, 8391-8404.
Organisms: Mus musculus
Protein: Prkg1 (P0C605)
Substrates and products: ATP + protein -> ADP + phosphoprotein (autophosphorylation)
Cofactors: cGMP (dependent on)
Variants: S79D (replacement of an autophosphorylated Ser79 of cGKIbeta with an aspartic acid results in a mutant kinase with constitutive kinase activity in vitro and in vivo. The cGKIbetaS79D mutant localized to the cytoplasm and is only a weak activator of CRE-dependent gene transcription)
Names used: cGMP-dependent protein kinase 1, beta isozyme

Barman, S.A.; Zhu, S.; White, R.E. PKC activates BKCa channels in rat pulmonary arterial smooth muscle via cGMP-dependent protein kinase (2004), Am. J. Physiol., 286, L1275-1281.
Organisms: Rattus norvegicus
Protein: Sprague-Dawley rats
Natural substrates and products: the phorbol myristate acetate-stimulated PKC isozyme activates BKCa channels in rat pulmonary arterial smooth muscle via cGMP-dependent protein kinase
Inhibitors (-): KT5823 (specific antagonist)
Source tissue: blood vessel (pulmonary arterial, smooth msucle); lung; smooth muscle (pulmonary arterial)
Names used: PKG

Chang, S.; Hypolite, J.A.; Velez, M.; Changolkar, A.; Wein, A.J.; Chacko, S.; DiSanto, M.E. Downregulation of cGMP-dependent protein kinase-1 activity in the corpus cavernosum smooth muscle of diabetic rabbits (2004), Am. J. Physiol., 287, R950-960.
Organisms: Oryctolagus cuniculus
Protein: wild-type and diabetic male New Zealand White rabbits, isozymes PKG-1alpha and PKG-1beta
Natural substrates and products: PKG-1 is involved in NO-induced cGMP-mediated increase in corpus cavernosum smooth muscle relaxation and penile erection, enzyme disfunction can cause erectile dysfunction, diabetes reduces corpus cavernosum smooth muscle relaxation
Cofactors: ATP
Activators (+): cGMP (dependent on); high glucose levels induce NO-induced stimulation of cGMP production and increase PKG-1 activity
Inhibitors (-): enzyme activity is reduced in diabetic rabbits
Source tissue: aorta (high expression of isozymes PKG-1alpha and PKG-1beta); corpus cavernosum (corpus cavernosum smooth muscle, high expression of isozymes PKG-1alpha and PKG-1beta, corpus cavernosum smooth muscle of diabetic rabbits show reduced expression of isozyme PKG-1alpha); heart (low expression of isozymes PKG-1alpha and PKG-1beta); smooth muscle (corpus cavernosum smooth muscle, high expression of isozymes PKG-1alpha and PKG-1beta, corpus cavernosum smooth muscle of diabetic rabbits show reduced expression of isozyme PKG-1alpha); urinary bladder (expression of isozymes PKG-1alpha and PKG-1beta)
Names used: cGMP-dependent protein kinase-1; PKG-1

Murthy, K.S.; Zhou, H. Selective phosphorylation of the IP3R-I in vivo by cGMP-dependent protein kinase in smooth muscle (2003), Am. J. Physiol. Gastronintest. Liver Physiol., 284, G221-230.
Organisms: Oryctolagus cuniculus
Protein: isozymes PKG-Ialpha and PKG-Ibeta
Natural substrates and products: ATP + inositol 1,4,5-trisphosphate receptor-I -> ADP + phosphorylated inositol 1,4,5-trisphosphate receptor-I (the phosphorylation of the receptor inhibits inositol 1,4,5-trisphosphate-induced Ca2+ release)
Substrates and products: ATP + inositol 1,4,5-trisphosphate receptor-I -> ADP + phosphorylated inositol 1,4,5-trisphosphate receptor-I (selective phosphorylation at Ser1755)
Cofactors: ATP
Metals and ions: Mg2+
Activators (+): 8-pCPT-CGMP (i.e. 8-(4-chlorophenylthio)guanosine 3',5'-cyclic monophosphate, 358% activation, inhibitor KT5823 abolishes the activating effect); cAMP (crossactivation at high levels in vivo); cGMP; forskolin (crossactivation at high levels above 0.001 mM in vivo); isoproterenol (crossactivation at high levels above 0.001 mM in vivo); sodium nitroprusside (i.e. SNP, selective activator of PKG, 414% activation, inhibitor KT5823 abolishes the activating effect); Vasoactive intestinal peptide (i.e. VIP)
Inhibitors (-): KT5823 (i.e. (8R,9S,11S)-(-)-9-methoxy-carbamyl-8-methyl-2,3,9,10-tetrahydro-8,11-epoxy-1H,8H-2,7b,11a-trizadizobenzo9(a,g)cycloocta(c,d,e)-trinden-1-one, selective PKG inhibitor); no inhibition by myristoylated PKI14-22 amide
Source tissue: smooth muscle (gastric, primary); stomach
pH optimum: 7.4 (assay at)
Temperature optimum: 31 °C (in vivo phosphorylation assay at)
Purification: isozyme PKG-Ialpha
Names used: PKG

Schlossmann, J.; Feil, R.; Hofmann, F. Signaling through NO and cGMP-dependent protein kinases (2003), Ann. Med., 35, 21-27.
Organisms: Mammalia
Protein: isozymes cGKI and cGKII
Natural substrates and products: ATP + IRAG -> ADP + phosphorylated IRAG (i.e. inositol 1,4,5-trisphosphate receptor-associated cGMP kinase substrate, phosphorylation by isoyzme cGKIbeta, which is complexed with the substrate and the inositol 1,4,5-trisphosphate receptor in a ternary complex); ATP + maxiK channel -> ADP + phosphorylated maxiK channel (phosphorylation by isoyzme cGKI enhances the channel activity); ATP + myosin phosphatase -> ADP + phosphorylated RhoA (phosphorylation by isoyzme cGKIalpha leads to decreased level of phosphorylated MLC); ATP + phosphodiesterase 5 -> ADP + phosphorylated phosphodiesterase 5 (phosphorylation at Ser92 by isoyzme cGKI leads to enhanced hydrolysis of cGMP, regulatory function); ATP + RhoA -> ADP + phosphorylated RhoA (phosphorylation at Ser188 by isoyzme cGKI leading to translocation of RhoA from the membrane to the cytosol and inactivates RhoA); ATP + troponin T -> ADP + phosphorylated troponin T (phosphorylation by isoyzme cGKI in cardiomyocytes); the enzyme activates diverse signal transduction pathways, isozyme cGKI is responsible for smooth muscle relaxation by lowering the cytosolic calcium level and/or by desensitization of the contractile elements, smooth muscle contraction and enzyme-mediated smooth muscle relaxation mechanisms, detailed overview, cGKI affects the Ca2+ efflux from the endoplasmic reticulum and the cytosolic Ca2+ concentration
Substrates and products: ATP + IRAG -> ADP + phosphorylated IRAG (i.e. inositol 1,4,5-trisphosphate receptor-associated cGMP kinase substrate, phosphorylation by isoyzme cGKIbeta); ATP + maxiK channel -> ADP + phosphorylated maxiK channel (phosphorylation of the PKC-phosphorylated substrate at Ser1072 by isoyzme cGKI); ATP + myosin phosphatase -> ADP + phosphorylated RhoA (i.e. MP, phosphorylation of the 130 kDa myosin-binding subunit by isoyzme cGKIalpha); ATP + phosphodiesterase 5 -> ADP + phosphorylated phosphodiesterase 5 (phosphorylation at Ser92 by isoyzme cGKI); ATP + RhoA -> ADP + phosphorylated RhoA (phosphorylation at Ser188 by isoyzme cGKI); ATP + troponin T -> ADP + phosphorylated troponin T (phosphorylation by isoyzme cGKI)
Cofactors: ATP
Activators (+): 20 kDa heat shock protein (i.e. Hsp20, involved in cGKI-induced smooth muscle relaxation, probably via the actin binding sequence); cGMP; NO induces cGMP production which activates the enzyme
Localisation: cytosol
Source tissue: cardiomyocyte; smooth muscle (e.g. aortic)
Names used: CGK

Xue, J.; Milburn, P.J.; Hanna, B.T.; Graham, M.E.; Rostas, J.A.; Robinson, P.J. Phosphorylation of septin 3 on Ser-91 by cGMP-dependent protein kinase-I in nerve terminals (2004), Biochem. J., 381, 753-760.
Organisms: Bos taurus
Substrates and products: ATP + septin 3 -> ADP + phosphorylated septin 3 (substrate from rat nerves: recombinant His-tagged septin 3 expressed in Escherichia coli or purified from brain and prepared in synaptosomes, phosphorylation at Ser91 and Ser92, no activity with septin 3 mutants S91A and S92A); ATP + septin 3 peptide 86-98 -> ADP + phosphorylated septin 3 peptide 86-98
Cofactors: ATP
Metals and ions: Mg2+
Activators (+): 8-pCPT-CGMP (i.e. 8-(4-chlorophenylthio)guanosine 3',5'-cyclic monophosphate); cGMP
KM: 0.0865 mM for septin 3 peptide 86-98 (pH 7.4, 30°C, PKG-I)
Source tissue: lung
pH optimum: 7.4 (assay at)
Temperature optimum: 30 °C (assay at)
Names used: cGMP-dependent protein kinase-I; PKG-I

Li, Z.; Zhang, G.; Feil, R.; Han, J.; Du, X. Sequential activation of p38 and ERK pathways by cGMP-dependent protein kinase leading to activation of the platelet integrin alphaIIb beta3 (2006), Blood, 107, 965-972.
Organisms: Homo sapiens, Mus musculus
Natural substrates and products: sequential activation of p38 and ERK pathways by the enzyme leading to activation of the platelet integrin alphaIIb beta3 [Mus musculus, Homo sapiens]
Activators (+): 8-bromo-cGMP [Homo sapiens]; 8-pCPT-GMP [Homo sapiens]
Inhibitors (-): KT5823 [Homo sapiens]; PKG-I inhibition leads to abolished induction of p38 by thrombin [Homo sapiens]; Rp-8-Br-PET-cGMPS (PKG-I inhibition leads to abolished induction of p38 by thrombin) [Homo sapiens]; Rp-pCPT-cGMPS [Homo sapiens]
Source tissue: blood platelet [Mus musculus, Homo sapiens]
Variants: PKG-I knockout mutant mice show no induction of p38 by thrombin [Mus musculus]
Names used: PKG [Mus musculus, Homo sapiens]

Munhoz, C.D.; Kawamoto, E.M.; de Sa Lima, L.; Lepsch, L.B.; Glezer, I.; Marcourakis, T.; Scavone, C. Glutamate modulates sodium-potassium-ATPase through cyclic GMP and cyclic GMP-dependent protein kinase in rat striatum (2005), Cell Biochem. Funct., 23, 115-123.
Organisms: Rattus norvegicus
Protein: male Wistar rats
Natural substrates and products: ATP + Na+/K+ ATPase -> ADP + phosphorylated Na+/K+ ATPase (the enzyme has a positive regulatory function on the ion pump activity induced by No and glutamate via increased cGMP, overview)
Substrates and products: ATP + Na+/K+ ATPase -> ADP + phosphorylated Na+/K+ ATPase
Cofactors: ATP
Activators (+): 8-bromo-cGMP; cGMP (level is increased by NO and glutamate); glutamate induced NO, and increased NO release from sodium nitroprusside and S-nitroso-N-acetylpenicillamine increase cGMP level which increases PKG activity, overview
Inhibitors (-): KT5823 (specific for PKG)
Source tissue: corpus striatum
pH optimum: 7.4 (assay at, in vivo)
Temperature optimum: 34 °C (assay at, in vivo)
Names used: PKG

Hou, Y.; Ye, R.D.; Browning, D.D. Activation of the small GTPase Rac1 by cGMP-dependent protein kinase (2004), Cell. Signal., 16, 1061-1069.
Organisms: Homo sapiens
Protein: type 1alpha PKG
Natural substrates and products: ATP + Rac1 -> ADP + phosphorylated Rac-1 (the enzyme activates the recombinant Myc-tagged small GTPase Rac1 in HEK-293 cells leading to activation of PAK1, the enzyme induces phosphorylation of p38 which activates MAPK, regulation, overview)
Substrates and products: ATP + Rac1 -> ADP + phosphorylated Rac-1 (no activity with Rac-1 mutant T17N)
Cofactors: ATP
Metals and ions: Mg2+
Activators (+): 8-Br-cGMP (activates); cGMP (dependent on); enzyme is induced by NO via cGMP
Inhibitors (-): the enzyme is inactivated by expression of a dominant negative mutant type 1alpha PKG construct
Localisation: cytosol (mainly); extracellular (dynamic membrane localization); plasma membrane
Source tissue: fibroblast; HEK-293 cell
Variants: the enzyme is inactivated by expression of a dominant negative mutant PKG construct
pH optimum: 7.5 (assay at)
Cloning: expression of GFP-tagged dominant negative mutant type 1-alpha PKG in A-549 cells and of untagged mutant in HEK-293 cells
Names used: PKG; type 1alpha PKG

Gerzanich, V.; Ivanov, A.; Ivanova, S.; Yang, J.B.; Zhou, H.; Dong, Y.; Simard, J.M. Alternative splicing of cGMP-dependent protein kinase I in angiotensin-hypertension: novel mechanism for nitrate tolerance in vascular smooth muscle (2003), Circ. Res., 93, 805-812.
Organisms: Rattus norvegicus
Protein: normotensive and angiotensin-hypertensive rats, two isoforms cGKIalpha and cGKIbeta of enzyme form cGKI
Natural substrates and products: alternative splicing of PKGI in angiotensin-hypertension, mechanism for nitrate tolerance in vascular smooth muscle
Substrates and products: ATP + Maxi-K channel -> ADP + phosphorylated Maxi-K channel
Activators (+): 8-APT-cGMP (cGKIalpha-selective activator); angiotensin (causes an increase in expression of isozyme cGKIbeta, and a decrease in expression of isozyme cGKIalpha); cGMP; NO activates the enzyme through elevation of cGMP concentration, reduced in hypertensive rats due to a shift in relation of cGKIalpha to cGKIbeta
Inhibitors (-): angiotensin (causes a decrease in expression of isozyme cGKIalpha, and an increase in expression of isozyme cGKIbeta)
Localisation: cytosol
Source tissue: smooth muscle
Names used: cGKI; cGMP-dependent protein kinase I

Oster, H.; Werner, C.; Magnone, M.C.; Mayser, H.; Feil, R.; Seeliger, M.W.; Hofmann, F.; Albrecht, U. cGMP-dependent protein kinase II modulates mPer1 and mPer2 gene induction and influences phase shifts of the circadian clock (2003), Curr. Biol., 13, 725-733.
Organisms: Mus musculus
Natural substrates and products: PKGII modulates mPer1 and mPer2 gene induction, not by phosphorylation of CREB at Ser133, and influences phase shifts of the circadian clock, regulation model, overview
Substrates and products: no activity with the cAMP-responsive element binding protein, i.e. CREB
Source tissue: hypothalamus; suprachiasmatic nucleus (of the hypothalamus)
Variants: PKGII-deficient mice are defective in renal functiona regulation, and in resetting the circadian clock because light induction of mPer2 gene in the hypothalamus is strongly reduced in the early peroid of the night, whereas mPer1 gene induction is elevated
Names used: cGKII; cGMP-dependent protein kinase II; PKGII

Wang, S.; Wu, X.; Lincoln, T.M.; Murphy-Ullrich, J.E. Expression of constitutively active cGMP-dependent protein kinase prevents glucose stimulation of thrombospondin 1 expression and TGF-beta activity (2003), Diabetes, 52, 2144-2150.
Organisms: Homo sapiens
Natural substrates and products: the enzyme negatively regulates gene expression of thrombospondin 1, which activates the transforming growth factor-beta, at both transcriptional and posttranscriptional level inhibiting the fibrogenic potential fo high D-glucose levels, overview
Activators (+): cGMP (required by the full length enzyme for activity, the activity of the recombinant catalytic domain is independent of cGMP)
Inhibitors (-): D-glucose (high levels reduce enzyme activity in vivo leading to increased thrombospondin 1-dependent activation of transforming growth factor-beta, and increased TGF-beta-dependent expression of fibronectin and collagene type IV)
Specific activity: 0.005 µmol/min/mg (recombinant catalytic domain in rat mesangial cell extract in absence of cGMP); 0.011 µmol/min/mg (recombinant catalytic domain in rat mesangial cell extract in presence of cGMP); 0.02 µmol/min/mg (recombinant tetracyclin-induced catalytic domain in rat mesangial cell extract in absence of cGMP); 0.026 µmol/min/mg (recombinant tetracyclin-induced catalytic domain in rat mesangial cell extract in presence of cGMP)
Variants: expression of constitutively active enzyme prevents glucose stimulation of thrombospondin 1 expression and TGF-beta activity
Cloning: stable tetracycline-inducible expression of the catalytic enzyme domain in Rattus norvegicus mesangial cells leading to suppression of glucose-induced expression of thrombospondin 1 and thus of transforming growth factor-beta activaation and the TGF-beta-dependent expression of fibronectin and collagene type IV
Application: medicine (gene transfer of the catalytic domain of the enzyme might provide a new strategy for treatment of diabetic renal fibrosis)
Names used: PKG

Schlossmann, J.; Hofmann, F. cGMP-dependent protein kinases in drug discovery (2005), Drug Discov. Today, 10, 627-634.
Organisms: Homo sapiens, Mus musculus, Rattus norvegicus
Protein: enzyme forms cGKI, in 2 isoforms cGKIalpha and cGKIbeta, and cGKII [Homo sapiens, Mus musculus, Rattus norvegicus]
Natural substrates and products: ATP + big potassium channel BKCa -> ADP + phosphorylated big potassium channel BKCa (phosphorylation by cGKI leads to activation of the channel, a mechanism leading to Ca2+-dependent smooth muscle relaxation) [Mus musculus, Homo sapiens]; ATP + CFTR -> ADP + phosphorylated CFTR (phosphorylation leads to stimulation of chloride channels) [Rattus norvegicus]; ATP + cysteine-riche protein 2 -> ADP + phosphorylated vasodilator-stimulated phosphoprotein (i.e. CRP2, phosphorylation by cGKI and cGKII) [Mus musculus, Homo sapiens]; ATP + IRAG -> ADP + phosphorylated IRAG (phosphorylation by cGKIbeta mediates the inhibition of inositol-1,4,5-trisphosphate-dependent Ca2+-release, a mechanism leading to smooth muscle relaxation, involved in platelet aggregation) [Homo sapiens]; ATP + IRAG -> ADP + phosphorylated IRAG (phosphorylation by cGKIbeta mediates the inhibition of inositol-1,4,5-trisphosphate-dependent Ca2+-release, one mechanism leading to smooth muscle relaxation, involved in platelet aggregation) [Mus musculus]; ATP + phospholamban -> ADP + phosphorylated phospholamban (phosphorylation leads to stimulation of the sarcoendoplasmic reticulum pump Ca2+-ATPase, i.e. SERCA) [Mus musculus, Homo sapiens]; ATP + phospholipase Cbeta3 -> ADP + phosphorylated phospholipase Cbeta3 (potentially involved in inhibition of phospholipase C activity) [Homo sapiens]; ATP + Rho -> ADP + phosphorylated rho (phosphorylation leads to inhibition of Rho) [Mus musculus, Homo sapiens]; ATP + septin 3 -> ADP + phosphorylated septin 3 (potentially involved in vesicle trafficking) [Homo sapiens]; ATP + TPIalpha -> ADP + phosphorylated TPIalpha (involved in desensitization of TPIalpha signalling) [Homo sapiens]; ATP + TRPC3 -> ADP + phosphorylated TRPC3 (involved in inhibition of store operated Ca2+ influx) [Homo sapiens]; ATP + vasodilator-stimulated phosphoprotein -> ADP + phosphorylated vasodilator-stimulated phosphoprotein [Mus musculus, Homo sapiens]; cGK is a key enzyme in the nitric oxide-cGMP and natriuretic signalling cascades, it modulates smooth muscle relaxation, platelet aggregation, renin release, intestinal secretion, learning amd memory, cGKII is involved in androsterone homeostasis, pleiotropic effets of the enzyme on diverse tissues, overview [Mus musculus, Homo sapiens]
Substrates and products: ATP + big potassium channel BKCa -> ADP + phosphorylated big potassium channel BKCa (phosphorylation by cGKI) [Mus musculus, Homo sapiens]; ATP + CFTR -> ADP + phosphorylated CFTR (phosphorylation by cGKI and cGKII) [Rattus norvegicus]; ATP + IRAG -> ADP + phosphorylated IRAG (i.e. inositol-1,4,5-trisphosphate-receptor-associated cGMP kinase substrate, phosphorylation by cGKIbeta) [Mus musculus, Homo sapiens]; ATP + phospholamban -> ADP + phosphorylated phospholamban [Mus musculus, Homo sapiens]; ATP + phospholipase Cbeta3 -> ADP + phosphorylated phospholipase Cbeta3 (phosphorylation by cGKIbeta) [Homo sapiens]; ATP + Rho -> ADP + phosphorylated rho (a small GTP-binding protein, cGKI) [Mus musculus, Homo sapiens]; ATP + septin 3 -> ADP + phosphorylated septin 3 (phosphorylation by cGKIbeta) [Homo sapiens]; ATP + TPIalpha -> ADP + phosphorylated TPIalpha (phosphorylation by cGKIbeta) [Homo sapiens]; ATP + TRPC3 -> ADP + phosphorylated TRPC3 (phosphorylation by cGKIbeta) [Homo sapiens]; ATP + vasodilator-stimulated phosphoprotein -> ADP + phosphorylated vasodilator-stimulated phosphoprotein (i.e. VASP, phosphorylation at Ser239 by cGKI) [Mus musculus, Homo sapiens]
Cofactors: ATP [Mus musculus, Homo sapiens, Rattus norvegicus]
Metals and ions: Ca2+ (required for e.g. inhibition of inositol-1,4,5-trisphosphate-dependent Ca2+-release) [Mus musculus, Homo sapiens]; Mg2+ [Mus musculus, Homo sapiens, Rattus norvegicus]
Activators (+): 8-Br-cGMP [Mus musculus]; 8-Br-cGMP (activation of cGKIalpha and cGKII, specificity overview) [Homo sapiens]; 8-Br-PET-cGMP [Mus musculus]; 8-Br-PET-cGMP (activation of cGKIalpha and cGKII, specificity overview) [Homo sapiens]; 8-pCPT-CGMP (i.e. 8-(4-chlorophenylthio)guanosine 3',5'-cyclic monophosphate) [Mus musculus]; 8-pCPT-CGMP (i.e. 8-(4-chlorophenylthio)guanosine 3',5'-cyclic monophosphate, activation of cGKIalpha and cGKII, specificity overview) [Homo sapiens]; Bay412272 (YC1 analogue, stimulates the enzyme in a NO-dependent manner, inhibition of phosphodiesterase 5) [Mus musculus, Homo sapiens]; cGMP [Mus musculus, Homo sapiens, Rattus norvegicus]; cGKII is upregulated by aldosterone inducation e.g. via low salt diet, NO induces cGMP production and thus increases enzyme activity, cGK is also activates via increased cGMP level by inhibition of the phosphodiesterase 5 by sildenafil, vardenafil, and taladafil, or by inhibition of Ca2+/calmodulin-specific cGMP-dependent phosphodiesterase 1 [Mus musculus, Homo sapiens]; PET-cGMP [Mus musculus]; PET-cGMP (activation of cGKIalpha and cGKII, specificity overview) [Homo sapiens]; YC1 (i.e. 3-(5'-hydroxymethyl-2'-furyl)-1-benzylindazole, hem-dependent activation of cGK, inhibition of phosphodiesterase 5) [Mus musculus, Homo sapiens]
Inhibitors (-): KT5823 (staurosporine analogue, inhibits in vitro by selective blockage of ATP binding) [Homo sapiens, Mus musculus]; inhibition by DT-2 fusion peptide of in vitro peptide inhibitor W45 and the membrane translocation signal sequences from HIV tyrosine aminotransferase protein, and DT-3 fusion peptide of W45 and the Drosophila antennapedia homeodomain [Homo sapiens]; Rp-8-Br-pCPT-cGMPS [Homo sapiens]; Rp-8-Br-pCPT-cGMPS (i.e. Rp-8-bromo-(4-chlorophenylthio)guanosine 3',5'-cyclic monophosphate) [Mus musculus]; Rp-8-Br-PET-cGMPS [Homo sapiens, Mus musculus]
Ki: 0.035 mM for Rp-8-Br-PET-cGMPS (cGKI) [Homo sapiens]; 0.23 mM for KT5823 (cGKIalpha) [Homo sapiens]; 0.23-0.5 mM for Rp-8-Br-pCPT-cGMPS (cGKII) [Homo sapiens]; 0.5 mM for Rp-8-Br-pCPT-cGMPS (cGKI) [Homo sapiens]; 0.9 mM for Rp-8-Br-PET-cGMPS (cGKII) [Homo sapiens]
Source tissue: aorta (smooth muscle) [Mus musculus, Homo sapiens]; bladder [Mus musculus, Homo sapiens]; blood platelet [Mus musculus, Homo sapiens]; brain [Mus musculus, Homo sapiens]; cardiac myocyte [Mus musculus]; cerebellum (Purkinje cells) [Mus musculus, Homo sapiens]; chondrocyte [Mus musculus, Homo sapiens]; gastrointestinal tract [Mus musculus, Homo sapiens]; heart [Mus musculus, Homo sapiens]; HEK-293 cell [Homo sapiens]; hippocampus [Mus musculus, Homo sapiens]; IEC-CF7 cell (intestinal cell line) [Rattus norvegicus]; intestine [Mus musculus, Homo sapiens, Rattus norvegicus]; kidney [Mus musculus, Homo sapiens]; neuron (enteric) [Mus musculus, Homo sapiens]; penis [Mus musculus, Homo sapiens]; Purkinje cell [Mus musculus, Homo sapiens]; smooth muscle [Mus musculus, Homo sapiens]; zona glomerulosa (expression of cGKII) [Mus musculus, Homo sapiens]
Variants: construction of tissue-specific cGK-knockout mice causing several dysfunction phenotypes, overview [Mus musculus]
Application: drug development (the enzyme is a target for drug development) [Homo sapiens]; pharmacology (enzyme inhibitors are useful in treatment of diverse physiological dysfunctions, overview) [Homo sapiens]
Names used: CGK [Mus musculus, Homo sapiens, Rattus norvegicus]; cGMP kinase [Mus musculus, Homo sapiens, Rattus norvegicus]; cyclic guanosine-3',5'-monophoshate-dependent protein kinase [Mus musculus, Homo sapiens, Rattus norvegicus]